Source: MetaCyc pathway diagram

Processes:
1. H2O + adenosine + H+ => ammonium + inosine
   catalysed by: adenosine deaminase; adenosine deaminase (inhibited by 2'-deoxycoformycin, EHNA); Add (inhibited by p-chloromercuribenzoate, coformycin)
2. phosphate + inosine <=> α-D-ribose-1-phosphate + hypoxanthine
   catalysed by: DeoD (inhibited by N(6)-methylformycin A, formycin A, formycin B); PpnP; PNP; XapA
3. guanosine + phosphate <=> guanine + α-D-ribose-1-phosphate
   catalysed by: guanosine phosphorylase; PNP; guanosine phosphorylase (inhibited by p-chloromercuribenzoate); DeoD; XapA; PpnP
4. phosphate + adenosine <=> α-D-ribose-1-phosphate + adenine
   catalysed by: Pnp; DeoD; PpnP
5. phosphate + xanthosine <=> xanthine + α-D-ribose-1-phosphate
   catalysed by: PpnP; purine nucleoside phosphorylase; PNP; XapA
6. α-D-ribose-1-phosphate <=> D-ribose 5-phosphate
   catalysed by: DeoB; PGM 2

The pathway described above is: purine ribonucleosides degradation

Identifier: PWY0-1296
